Organism: Escherichia coli K-12 MG1655
Source: RegulonDB 14.5
Location: 1582926-1583959, reverse strand
Promoter sequences: the transcription start is the capital letter

Genes in order:
1. safA (b1500): two-component system connector SafA
2. ydeO (b1499): DNA-binding transcriptional dual regulator YdeO

Transcription units:
- safA, ydeO, from promoter safAp (sigma70), start -69 from safA, sequence tgcctacagctgtaagaaactccgctcagtactgaagcaccagtcctatttcctcttttcTccagcctgttatattaagca; activated by RcsB-phosphorylated, EvgA-phosphorylated; repressed by PhoP-phosphorylated, YdeO. Weak evidence, PMID 12694615, 33014613, 21571995.
- ydeO, from promoter ydeOp (sigma32); repressed by H-NS. Weak evidence, PMID 12694615, 38319100, 23274360, 29468195.

Operon: safA-ydeO
